Complex: Trehalose-6-phosphate synthase/phosphatase complex, tps3 variant
Organism: Saccharomyces cerevisiae S288C
Complex Portal accession: CPX-582
Also called: Trehalose synthase complex; Trehalose-6-phosphate synthase/phosphatase complex; TSP/TPP; alpha,alpha-trehalose-phosphate synthase [UDP-forming]/trehalose-6-phosphate synthase; UDPG-dependent trehalose synthase-phosphatase complex.

Catalyzes the production of trehalose from glucose-6-phosphate and UDP-glucose in a two step process. The Tps1 subunit is a trehalose-6-phosphate synthase (TPS) and catalyses the production of alpha,alpha-trehalose 6-phosphate from UDP-glucose and D-glucose 6-phosphate. Tps2 acts as a trehalose-6-phosphate phosphatase (TPP) to release trehalose as a final product. Tsp3 is a regulatory subunit appearing to be phosphorylated by PKA during stress recovery.

Properties: MW = 600-800 kDa. This suggests at least one of the subunits may be present in multiple copies.

Gene Ontology: alpha,alpha-trehalose-phosphate synthase complex (UDP-forming) (GO:0005946); alpha,alpha-trehalose-phosphate synthase (UDP-forming) activity (GO:0003825); trehalose-phosphatase activity (GO:0004805); trehalose biosynthetic process (GO:0005992)

Components:
- TPS2 (Trehalose-phosphatase, UniProt P31688)
- TPS3 (Trehalose synthase complex regulatory subunit TPS3, UniProt P38426)
- TPS1 (Alpha,alpha-trehalose-phosphate synthase [UDP-forming] 56 kDa subunit, UniProt Q00764)

EC: 3.1.3.12, 2.4.1.15
Rhea reactions: RHEA:18889, RHEA:23420
Evidence: biological system reconstruction evidence based on inference from background scientific knowledge used in manual assertion (ECO:0005547)